Pathway figure: Schematic representation of the sessile and traditional serrated pathways
Paper: Serrated pathway: Alternative route to colorectal cancer. Árpád V Patai, et al. World J Gastroenterol. 2013 Feb 7;19(5):607-615. PMC3574586, F2
Automatic matches of the figure's words to Homo sapiens gene names (unchecked): BRAF, KRAS, IGFBP7, MLH1, MGMT

Caption: Schematic representation of the sessile and traditional serrated pathways. N: Normal mucosa; ACF-Hs: Serrated hyperplastic-type aberrant crypt focus; ACF-Hns: Non-serrated hyperplastic-type aberrant crypt focus; MVHP: Microvesicular hyperplastic polyp; OIS: Oncogene-induced senescence; GCHP: Goblet cell-rich hyperplastic polyp; SSA: Sessile serrated adenoma; TSA: Traditional serrated adenoma; SSA-HGD: Sessile serrated adenoma with high grade dysplasia; TSA-HGD: Traditional serrated adenoma with high grade dysplasia; SAC: Serrated adenocarcinoma; IGFBP7: Insulin-like growth factor-binding protein 7; MAPK: Mitogen activated protein kinase-ERK pathway; MLH1: MutL homolog 1; MGMT: O-6-methylguanine-DNA methyltransferase; CIMP-H: CpG island methylator phenotype-high; CIMP-L: CpG island methylator phenotype-low; MSI-H: High-level microsatellite instability; MSI-L: Low-level microsatellite instability; MSS: Microsatellite stable.
